Curated chemical-gene interactions, Comparative Toxicogenomics Database
Organism: Homo sapiens

Effects on cell and tissue processes:
- [shuanghuang shengbai affects fatty acid metabolic process] which affects the abundance of the compound, in Lung, Cell Line, Tumor, Serum (PMID 36933457)

Compound: pentadecanoic acid (MeSH C117025)
